# zinc finger BED domain-containing protein 1 (E3 SUMO-protein ligase ZBED1)
KEGG ortholog K24637
Symbol: ZBED1
EC: 2.3.2.-

## Functional classification
KEGG Orthology (KO) > Brite Hierarchies > Protein families: genetic information processing > Transcription factors
KEGG Orthology (KO) > Brite Hierarchies > Protein families: genetic information processing > Ubiquitin system
Transcription factors > Eukaryotic type > Zinc finger > Cys2His2 BED
Ubiquitin system > Ubiquitin ligases (E3) > UBL E3 ligases

## Genes in model organisms
Homo sapiens (human): ZBED1
Drosophila melanogaster (fruit fly): CG16863

## Cross-references
GO: 0019789

## References
Ohshima N et al. Identification of a human homologue of the DREF transcription factor with a potential role in regulation of the histone H1 gene. J Biol Chem 278:22928-38 (2003) doi:10.1074/jbc.M303109200
